Regulon: AseR regulon
Organism: Bacillus subtilis subsp. subtilis str. 168
Source: RegPrecise 3
Regulator type: Transcription factor
Regulation mode: repressor
Size: 2 genes in 1 operons
Method: comparative genomics reconstruction; positions are relative to the first gene's start codon
Biological process: Arsenic resistance
Effector: Arsenite
Regulator family: ArsR
Regulator locus tag: BSU05330
Regulog: AseR - Bacillales

Regulated operons:
- aseR-aseA. Sites: TATATAAATAAAAGTTTATATA at -191 (score 6.3); TATATAACGATTTGCTTATATA at -46 (score 6.8). Genes: aseR (BSU05330): Transcriptional regulator of arsenic resistance, ArsR family; aseA (BSU05340): Arsenic efflux pump protein.
